TM7SF2, transmembrane 7 superfamily member 2 (Macaca mulatta)

Lipid-related gene in the LIPID MAPS Proteome Database (LMP014968). Gene ID 721985.

Alternate names: transmembrane 7 superfamily member 2;
Map Location: chromosome:14